Pathway figure: Simplified model for tetrapyrrole biosynthesis, the methylerythritol phosphate pathway and carotenoid biosynthesis pathways in plants
Paper: Plastids in a Pinch: Coordinating Stress and Developmental Responses Through Retrograde Signalling. Elizabeth van Veen, et al. Plant Cell Environ. 2025 Jun 05;48(9). PMC12319301, F2

Caption: Simplified model for tetrapyrrole biosynthesis, the methylerythritol phosphate pathway and carotenoid biosynthesis pathways in plants. Single arrows indicate direct steps, double arrows indicate indirect steps, enzymes are in italics, and gene names are in bold italics. Boxes correspond to labels directly above/below. Abbreviations: ABA abscisic acid, CEH1 Constitutively Expressing HYDROPEROXIDE LYASE 1, CRTISO CAROTENOID ISOMERASE, DXR 1‐DeoxyXylulose‐5‐phosphate Reductoisomerase, DXS 1‐DeoxyXylulose‐5‐phosphate Synthase, FLU FLUORESCENT IN BLUE LIGHT, FSM fosmidomycin, GUN GENOMES UNCOUPLED, HEMA HEME A, NF norflurazon, PDS phytoene desaturase, POR protochlorophyllide oxidoreductase, PSY phytoene synthase, ZDS ζ ‐carotene desaturase. [Color figure can be viewed at wileyonlinelibrary.com]
